trans-hexatriaconta-2-enoyl-CoA (cpd47568) in ModelSEED biochemistry

formula C57H100N7O17P3S, charge -4, mass 1280.435; SMILES CCCCCCCCCCCCCCCCCCCCCCCCCCCCCCCCC/C=C/C(=O)SCCNC(=O)CCNC(=O)[C@H](O)C(C)(C)COP(=O)([O-])OP(=O)([O-])OC[C@H]1O[C@@H](n2cnc3c(N)ncnc32)[C@H](O)[C@@H]1OP(=O)([O-])[O-]; InChIKey UJQYVFDCDLWGBK-GKHXNZMSSA-J

MetaCyc CPD-22023

Formed in:
- (3R)-3-hydroxyhexatriacontanoyl-CoA <=> H2O + trans-hexatriaconta-2-enoyl-CoA (rxn58131)
Consumed in:
- NADPH + H+ + trans-hexatriaconta-2-enoyl-CoA => NADP + hexatriacontanoyl-CoA (rxn59603)